Organism: Homo sapiens

Complexes listed under this subunit:
1. [this subunit] x3 [PDB; PDB:3aln, PDB:3vut]

Subunit: MAP2K4